Level of organisation: Organ
Organ: kidney
Component: process Dilatation (D004106), object renal tubule (UBERON:0009773), action occurrence
Upstream events: Thyroxine (T4) in serum, Decreased; Increased, Serum creatinine
Downstream events: Decreased, Glomerular filtration; Decreased, Renal plasma flow; Decreased, Sodium reabsorption; Decreased, Renal ability to dilute urine
Taxa (evidence): Sprague-Dawley, human

Name: Occurrence, Cystic dilatation (renal tubule)
Key event 823, AOP-Wiki

Part of:
- Kidney dysfunction by decreased thyroid hormone (AOP 128, as key event)